MNXR202274: reaction in the MetaNetX namespace

Reaction: L-alanine (MNXM1105732) + 3-aminopropanal (MNXM736082) = pyruvate (MNXM23) + propane-1,3-diamine (MNXM350)
Mass and charge balanced.
Compounds:
- L-alanine (MNXM1105732; chebi:57972), C3H7NO2, charge 0, SMILES C[C@H]([NH3+])C(=O)[O-]
- 3-aminopropanal (MNXM736082; chebi:58374), C3H8NO, charge 1, SMILES [NH3+]CCC=O
- pyruvate (MNXM23; chebi:15361), C3H3O3, charge -1, SMILES CC(=O)C(=O)[O-]
- propane-1,3-diamine (MNXM350; chebi:57484), C3H12N2, charge 2, SMILES [NH3+]CCC[NH3+]

The same reaction in each source database:
- Rhea 75403: propane-1,3-diamine + pyruvate = 3-aminopropanal + L-alanine
